glucuronoarabinoxylan degradation (MetaCyc pathway)

1 reaction in ModelSEED biochemistry, ordered through shared intermediates.

1. Glucuronoarabinoxylans <=> Xylose + L-Arabinofuranose + GLUCURONATE
  unnamed reaction, rxn40601

Classes: Polysaccharide Degradation; Polymeric Compound Degradation; Glycan Pathways; Carbohydrate Degradation; Degradation/Utilization/Assimilation